Coprs (MGI:MGI:1913673)
GO-CAM causal activity model. Organism: Mus musculus.

Annotated activities:
- Coprs acts causally upstream of or within blastocyst hatching [mutant phenotype: PMID 27869233]